Chemokine-like factor 1: A promising therapeutic target in human diseases
Chemokine-like factor 1: A promising therapeutic target in human diseases. Xiaopeng Cai, et al. Exp Biol Med (Maywood). 2020 Oct;245(16):1518-1528. PMC7553088, F5

Schematic overview of chemokine-like factor 1 (CKLF1) involved in hepatocellular carcinoma (HCC) via IL-6/JAK/STAT3 signaling pathway. CKLF1 activated the IL-6/STAT3 signaling pathway, which enhanced HCC progression and aerobic glycolysis. With the use of static, the process was inhibited. Besides, CKLF1 decreased the efficacy of doxorubicin-induced HCC cells apoptosis and increased the levels of STAT3-related cytokines. (A color version of this figure is available in the online journal.)

Automatic matches of the figure's words to Homo sapiens gene names (unchecked): CCR4, CCND1, MYC, STAT3, NDUFA13
